Schematic diagram for the clinical regulatory pathway of probiotics
Positive regulatory effects of perioperative probiotic treatment on postoperative liver complications after colorectal liver metastases surgery: a double-center and double-blind randomized clinical trial. Zhihua Liu, et al. BMC Gastroenterol. 2015;15:34. PMC4374379, Figure 3

Automatic matches of the figure's words to Homo sapiens gene names (unchecked): MAPK12, MAPK9, MAPK11, MAPK13, MAPK14, MAPK1, MAPK3, MAPK10, MAPK8
